Pathway figure: Functional interplay between PPM1G and the transcription elongation machinery
Paper: Functional interplay between PPM1G and the transcription elongation machinery. Swapna Aravind Gudipaty, et al. RNA Dis. 2016;3(1):e1215. PMC4830430, Figure 4
Candidate Homo sapiens genes, from OCR of the figure and alias matching: ATM, CDK9, PPM1G, LARP7, MEPCE

Caption: In response to DNA damage signaling, ATM activates the NF-κB signaling pathway (NF-κB binds to target gene promoters) and concomitantly phosphorylates PPM1G (P), which in turn dephosphorylates and releases the P-TEFb kinase from the promoter-bound 7SK snRNP complex. Upon its release, dephosphorylated P-TEFb becomes re-phosphorylated and activated, and thus acts on paused Pol II to induce the transcriptional pause release. After releasing P-TEFb, the inhibitory snRNP subunits are evicted from chromatin, and phosphorylated PPM1G (P-S183) binds 7SK RNA along with Hexim (7SK-PPM1G snRNP) to prevent the re-association of P-TEFb back into the snRNP to sustain transcription elongation. Once the damage is resolved, this regulatory circuitry subsides, PPM1G is dislodged from the snRNP (through a yet unknown mechanism), and P-TEFb recycled back to promote the formation of the inhibitory 7SK snRNP at the promoter-proximal region, thereby blocking Pol II pause release. The arrow indicates the position of the TSS.
